Relations between molecules in a Homo sapiens pathway from NCI Pathway Interaction Database.
These relations were computed from reaction records, so a cited paper may support only one of the underlying steps.

- Ca ++ affects CDC42 [PMID 10930450, 12213839, 15536074, 16369480, 17459003]; HRAS [PMID 1379346, 1549362, 2116237, 2121370, 2833817, 7637786 and 60 more]; MAPK1, MAPK3 [PMID 1330321, 7898932, 7992057, 8223433, 8226933, 8248196 and 72 more]; RAC1 [PMID 10930450, 12213839, 14507966, 14657280, 15536074, 16176974 and 1 more].
- GTP affects MAPK1, MAPK3 [PMID 1330321, 7898932, 7992057, 8223433, 8226933, 8248196 and 68 more]; PIK3CA [PMID 1375946, 1381348, 1655887, 1718989, 7499247, 7509794 and 56 more]; PIK3R1 [PMID 1375946, 1381348, 1655887, 1718989, 7499247, 7509794 and 62 more]; ROCK1 [PMID 8641286, 9482732, 10364236, 10769020, 11336673, 11779461 and 14 more].
- cholesterol affects MAP2K1 [PMID 1330321, 7731720, 7992057, 8248196, 8503013, 9032297 and 10 more].
- Each of 17beta-hydroxy-5alpha-androstan-3-one, testosterone affects HRAS [PMID 1379346, 7637786, 7684828, 7828890, 9228027, 9582122 and 23 more].
- sphingosine 1-phosphate affects MAPK1, MAPK3 [PMID 1330321, 7898932, 7992057, 8223433, 8226933, 8248196 and 71 more]; RAC1 [PMID 7627555, 9808620, 9854026, 9860979, 10640397, 10727406 and 50 more].
- CDC42 changes the state of PIK3CA, PIK3R1 [PMID 1375946, 1381348, 1718989, 7499247, 7513258, 7629060 and 35 more].
- CRK changes the state of RAC1 [PMID 7479768, 7627555, 7721814, 7753201, 8643598, 8810315 and 157 more]; RAP1A, RAP1B [PMID 10753869, 10976102, 11278445, 11466412, 12006644, 12475948 and 9 more].
- EFNB1 changes the state of CDC42 [PMID 10930450, 12213839, 12389031, 15536074, 17459003]; CRK [PMID 12475948]; HRAS [PMID 1379346, 1645724, 7637786, 7684828, 7828890, 7925272 and 30 more]; KRAS, NRAS [PMID 1645724, 7925272, 8175702, 10085141, 10567412, 11585923 and 1 more]; MAP4K4 [PMID 10669731]; PAK1 [PMID 12546821, 12676796, 15800193]; PIK3CA, PIK3R1 [PMID 7629060, 8034624, 9403696, 10428027, 12393431, 14500293 and 2 more]; RAC1 [PMID 7627555, 9808620, 9860979, 10727406, 10930450, 11257116 and 44 more]; ROCK1 [PMID 10769020, 11336673, 12356866, 15536074, 15848799]; SH3GL2 [PMID 15821731].
- EFNB2 changes the state of CDC42 [PMID 12389031]; CRK [PMID 12475948]; HRAS [PMID 1379346, 1645724, 7637786, 7684828, 7828890, 7925272 and 30 more]; KRAS, NRAS [PMID 1645724, 7925272, 8175702, 10085141, 10567412, 11585923 and 1 more]; PAK1 [PMID 12546821, 12676796, 15800193]; PIK3CA, PIK3R1 [PMID 7629060, 8034624, 9403696, 10428027, 12393431, 14500293 and 2 more]; RAC1 [PMID 7627555, 9808620, 9860979, 10727406, 11257116, 11335711 and 39 more]; SH3GL2 [PMID 15821731].
- EFNB3 changes the state of CDC42 [PMID 12389031]; CRK [PMID 12475948]; HRAS [PMID 1379346, 1645724, 7637786, 7684828, 7828890, 7925272 and 30 more]; KRAS, NRAS [PMID 1645724, 7925272, 8175702, 10085141, 10567412, 11585923 and 1 more]; PAK1 [PMID 12546821, 12676796, 15800193]; RAC1 [PMID 7627555, 9808620, 9860979, 10727406, 11257116, 11335711 and 39 more]; SH3GL2 [PMID 15821731].
- EPHB1 changes the state of CRK [PMID 12475948]; HRAS [PMID 1379346, 7637786, 7684828, 7828890, 9228027, 9582122 and 23 more]; MAP4K4 [PMID 10669731]; PIK3CA, PIK3R1 [PMID 7629060, 8034624, 9403696, 10428027, 12393431, 14500293 and 2 more]; RAC1 [PMID 7627555, 9808620, 9860979, 10727406, 11257116, 11335711 and 40 more].
- EPHB2 changes the state of CDC42 [PMID 12389031]; HRAS, KRAS, NRAS [PMID 1645724, 7925272, 8175702, 10085141, 10567412, 11585923 and 1 more]; MAP4K4 [PMID 10669731]; PAK1 [PMID 12546821, 12676796, 15800193]; PIK3CA, PIK3R1 [PMID 7629060, 8034624, 9403696, 10428027, 12393431, 14500293 and 2 more]; RAC1 [PMID 7627555, 9808620, 9860979, 10727406, 11257116, 11335711 and 40 more]; SH3GL2 [PMID 15821731].
- EPHB3 changes the state of CDC42, RAC1 [PMID 10930450, 12213839, 15536074, 17459003]; ROCK1 [PMID 10769020, 11336673, 12356866, 15536074, 15848799].
- EPHB4 changes the state of PIK3CA, PIK3R1 [PMID 7629060, 8034624, 9403696, 10428027, 12393431, 14500293 and 2 more]; RAC1 [PMID 7627555, 9808620, 9860979, 10727406, 11257116, 11335711 and 39 more].
- GRB2 changes the state of HRAS [PMID 1371879, 1377053, 1379346, 1460037, 1532814, 1549362 and 247 more]; KRAS [PMID 1371879, 1377053, 1460037, 1532814, 1569084, 1604323 and 143 more]; MAP2K1 [PMID 1330321, 7731720, 7760801, 7935374, 7992057, 8248196 and 21 more]; NRAS [PMID 1371879, 1377053, 1379346, 1460037, 1532814, 1569084 and 142 more]; RAC1 [PMID 1372019, 1374684, 1381348, 1652056, 2466336, 2833705 and 328 more].
- Each of HRAS, KRAS, NRAS changes the state of RAC1 [PMID 1652056, 7627555, 7982920, 8052307, 9029085, 9307042 and 67 more].
- ITSN1 changes the state of CDC42 [PMID 1429634, 1439791, 1956381, 7479768, 7721814, 7753201 and 120 more].
- MAP2K1 changes the state of MAPK1 [PMID 1330321, 1381507, 3287375, 7559390, 7651428, 7898932 and 983 more]; MAPK3 [PMID 1330321, 1381507, 1835084, 3287375, 7535768, 7559390 and 1109 more].
- NCK1 changes the state of MAP4K4 [PMID 10669731].
- PIK3CA changes the state of RAC1 [PMID 1374684, 1381348, 1652056, 2466336, 2833705, 7543144 and 277 more].
- PIK3R1 changes the state of RAC1 [PMID 1372019, 1374684, 1381348, 1652056, 2466336, 2833705 and 351 more].
- PTK2 changes the state of RAC1 [PMID 7479768, 7627555, 7721814, 7753201, 8643598, 8810315 and 157 more].
- RAP1A changes the state of MAPK1, MAPK3 [PMID 1330321, 3287375, 7898932, 7992057, 8223433, 8226933 and 102 more].
- RASA1 changes the state of HRAS [PMID 1460037, 1532814, 1549362, 1604323, 1645724, 2116237 and 62 more]; KRAS [PMID 1460037, 1532814, 1604323, 1645724, 2122974, 7925272 and 15 more]; NRAS [PMID 1460037, 1532814, 1604323, 1645724, 1904555, 2122974 and 16 more].
- SHC1 changes the state of HRAS [PMID 1371879, 1377053, 1379346, 1460037, 1532814, 1549362 and 245 more]; KRAS [PMID 1371879, 1377053, 1460037, 1532814, 1569084, 1604323 and 135 more]; MAP2K1 [PMID 1330321, 7731720, 7760801, 7935374, 7992057, 8248196 and 21 more]; NRAS [PMID 1371879, 1377053, 1460037, 1532814, 1569084, 1604323 and 131 more]; RAC1 [PMID 1374684, 1381348, 1652056, 2466336, 2833705, 7543144 and 210 more].
- SRC changes the state of HRAS [PMID 1379346, 1549362, 1604323, 1652056, 1708307, 2116237 and 169 more]; MAP2K1 [PMID 1330321, 7565670, 7565795, 7731720, 7929275, 7935411 and 44 more]; RAC1 [PMID 1374684, 1381348, 1652056, 2466336, 2833705, 7479768 and 323 more].
- SYNJ1 changes the state of TF [PMID 7877694, 9635431, 10559861, 15318165, 15821731, 20428113 and 4 more].
- WASL changes the state of CDC42 [PMID 12389031].
- EFNB1 controls phosphorylation of MAP2K1 [PMID 1330321, 7731720, 7992057, 8248196, 8503013, 9032297 and 10 more]; PAK1 [PMID 12546821]; PTK2 [PMID 12408869]; RRAS [PMID 10570155]; SYNJ1 [PMID 15821731].
- Each of EFNB2, EFNB3 controls phosphorylation of MAP2K1 [PMID 1330321, 7731720, 7992057, 8248196, 8503013, 9032297 and 10 more]; PAK1 [PMID 12546821]; RRAS [PMID 10570155]; SYNJ1 [PMID 15821731].
- EPHB1 controls phosphorylation of MAP2K1 [PMID 1330321, 7731720, 7992057, 8248196, 8503013, 9032297 and 10 more]; PTK2 [PMID 12408869].
- EPHB2 controls phosphorylation of PAK1 [PMID 12546821]; PTK2 [PMID 12408869]; RRAS [PMID 10570155, 11682467, 16522685]; SYNJ1 [PMID 15821731].
- GRB2 controls phosphorylation of MAP2K1 [PMID 1330321, 7731720, 7935374, 7992057, 8248196, 8394352 and 18 more]; MAPK1, MAPK3 [PMID 1330321, 7898932, 7992057, 8223433, 8226933, 8248196 and 72 more].
- KALRN controls phosphorylation of PAK1 [PMID 12546821].
- MAP2K1 controls phosphorylation of MAPK1 [PMID 1330321, 1381507, 7559390, 7651428, 7898932, 7992057 and 938 more]; MAPK3 [PMID 1330321, 1381507, 1835084, 7535768, 7559390, 7651428 and 1060 more].
- RAP1A controls phosphorylation of MAPK1, MAPK3 [PMID 1330321, 7898932, 7992057, 8223433, 8226933, 8248196 and 68 more].
- SHC1 controls phosphorylation of MAP2K1 [PMID 1330321, 7731720, 7935374, 7992057, 8248196, 8394352 and 18 more]; MAPK1, MAPK3 [PMID 1330321, 7898932, 7992057, 8223433, 8226933, 8248196 and 68 more].
- SRC controls phosphorylation of MAP2K1 [PMID 1330321, 7731720, 7992057, 8248196, 8503013, 9032297 and 10 more].
- Each of EFNB1, EFNB2, EFNB3, EPHB1 controls transport of CRK [PMID 12475948].
- SYNJ1 controls transport of TF [PMID 15821731].
- Found in complexes with one another: EFNB1, EPHB1, GRB2, SHC1, SRC [PMID 7556090, 8112292, 9716598, 11377828, 16621671].
- Found in complexes with one another: EFNB1, EPHB2, ITSN1, WASL.
- Found in complexes with one another: EFNB1, EPHB1, NCK1.
- Found in complexes with one another: EFNB1, EPHB1, PXN, SRC [PMID 11113628].
- Found in complexes with one another: EFNB1, EPHB1, GRB7.
- Found in complexes with one another: EFNB1, EPHB2, KALRN.
- Found in complexes with one another: EFNB1, EPHB2, RASA1.
- Found in complexes with one another: EFNB1, EPHB3.
- Found in complexes with one another: EFNB2, EPHB1, GRB2, SHC1, SRC.
- Found in complexes with one another: EFNB2, EPHB2, ITSN1, WASL.
- Found in complexes with one another: EFNB2, PXN.
- Found in complexes with one another: EFNB2, GRB7.
- Found in complexes with one another: EFNB2, KALRN.
- Found in complexes with one another: EFNB2, RASA1.
- Found in complexes with one another: EFNB2, EPHB3.
- Found in complexes with one another: EFNB2, EPHB4.
- Found in complexes with one another: EFNB3, EPHB1, GRB2, SHC1, SRC.
- Found in complexes with one another: EFNB3, EPHB2, ITSN1, WASL.
- Found in complexes with one another: EFNB3, PXN.
- Found in complexes with one another: EFNB3, GRB7.
- Found in complexes with one another: EFNB3, KALRN.
- Found in complexes with one another: EFNB3, RASA1.
- Found in complexes with one another: EFNB3, EPHB3.
- Found in complexes with one another: EPHB2, NCK1.
- Found in complexes with one another: EFNA5, EPHB2.
- Found in complexes with one another: PIK3CA, PIK3R1 [PMID 10372961, 10508235, 11114738, 13678960, 14681455, 15689573 and 7 more].
- Found in complexes with one another: SH3GL2, SYNJ1.

Genes (39): CDC42, CRK, EFNA5, EFNB1, EFNB2, EFNB3, EPHB1, EPHB2, EPHB3, EPHB4, GRB2, GRB7, HRAS, ITSN1, KALRN, KRAS, MAP2K1, MAP4K4, MAPK1, MAPK3, NCK1, NRAS, PAK1, PIK3CA, PIK3R1, PTK2, PXN, RAC1, RAP1A, RAP1B, RASA1, ROCK1, RRAS, SH3GL2, SHC1, SRC, SYNJ1, TF, WASL
Small molecules (6): 17beta-hydroxy-5alpha-androstan-3-one; Ca ++; GTP; cholesterol; sphingosine 1-phosphate; testosterone

Pathway: EPHB forward signaling